Naglu mouse PMID:12111813
GO-CAM causal activity model. Organism: Mus musculus.

Activities:
1. activity of Naglu [mutant phenotype: PMID 12111813]
   is causally upstream of or within response to wounding [mutant phenotype: PMID 12111813]
2. activity of Naglu [mutant phenotype: PMID 12111813]
   is causally upstream of or within heparin proteoglycan metabolic process [mutant phenotype: PMID 12111813]
3. activity of Naglu [mutant phenotype: PMID 12111813]
   is causally upstream of or within gene expression [mutant phenotype: PMID 12111813]
4. activity of Naglu [mutant phenotype: PMID 12111813]
   is causally upstream of or within neurogenesis [mutant phenotype: PMID 12111813]
5. activity of Naglu [mutant phenotype: PMID 12111813]
   is causally upstream of or within astrocyte differentiation [mutant phenotype: PMID 12111813]

Gene products: Naglu